Reaction: 4-hydroxy-2-oxopentanoate pyruvate-lyase (acetaldehyde-forming)
KEGG reaction R00750

[Equation]
Acetaldehyde + Pyruvate <=> 4-Hydroxy-2-oxopentanoate

[Compounds]
- Pyruvate (C00022, C3H4O3)
- Acetaldehyde (C00084, C2H4O)
- 4-Hydroxy-2-oxopentanoate (C03589, C5H8O4)

[Substrate-product pairs]
- Pyruvate / 4-Hydroxy-2-oxopentanoate (RC00307)
- Acetaldehyde / 4-Hydroxy-2-oxopentanoate (RC00371)

[Pathways]
- Phenylalanine metabolism (map00360)
- Benzoate degradation (map00362)
- Dioxin degradation (map00621)
- Xylene degradation (map00622)
- Metabolic pathways (map01100)
- Microbial metabolism in diverse environments (map01120)
- Degradation of aromatic compounds (map01220)

[Modules]
- Trans-cinnamate degradation, trans-cinnamate => acetyl-CoA (M00545)
- Catechol meta-cleavage, catechol => acetyl-CoA / 4-methylcatechol => propanoyl-CoA (M00569)

[Enzymes]
- 4-hydroxy-2-oxovalerate aldolase (EC 4.1.3.39)

[Orthologs]
- 4-hydroxy 2-oxovalerate aldolase (mhpE, K01666): E. coli mhpE
- 4-hydroxy-2-oxovalerate/4-hydroxy-2-oxohexanoate aldolase (bphI, xylK, K18365)

[Cross-references]
- RHEA: 22627
